The Sweet; PQ-loop; Saliva; MtN3 (Sweet) Family (TC 2.A.123)

Transporter Classification Database family. Class 2: Electrochemical Potential-driven Transporters; subclass 2.A: Porters (uniporters, symporters, antiporters). Superfamily: Transporter-Opsin-G protein-coupled receptor (TOG) Superfamily. 60 transport systems.

2.A.123.1.1  Alfalfa Nodulin MtN3
Example: MtN3 of Medicago truncatula (P93332) [Plants]
Substrates: UDP-sugar
Protein: N3 (P93332) - Bidirectional sugar transporter N3 - Medicago truncatula (Barrel medic) (Medicago tribuloides) - 7 TMS - Cell membrane / Multi-pass membrane protein
PMIDs: 8634476
Pfam: PF03083

2.A.123.1.2  Sweet family member of 305 aas and 7 TMSs. Mediates both low-affinity uptake and efflux of sugars across the membrane. (Wu et al., 2008)
Example: Sweet of Citrus clementina [Plants]
Substrates: UDP-sugar
Protein: V4TK97 - Sugar transporter SWEET - Citrus clementina - 7 TMS - Cell membrane / Multi-pass membrane protein

2.A.123.1.3  Senescence-associated protein 29, SAG29 (SWEET15) of 292 aas and 7 TMSs. The maize sugar transporters ZmSWEET15a and ZmSWEET15b positively regulate salt tolerance in plant (Wang et al. 2024). Bacterial diseases like huanglongbing (HLB) and citrus canker severely impact citrus production. HLB, caused by "Candidatus Liberibacter asiaticus" (CLas), leads to tree decline, while citrus canker, caused by Xanthomonas citri pv. citri (Xcc) causes necrotic lesions on leaves and fruit. Mutations in the SWEET15 sugar transporter gene affect responses of citrus to Huanglongbing Disease and Citrus Canker (Khadgi et al. 2025).
Example: SAG29 of Arabidopsis thaliana (Q9FY94) [Plants]
Substrates: UDP-sugar
Protein: SWEET15 (Q9FY94) - Bidirectional sugar transporter SWEET15 - Arabidopsis thaliana (Mouse-ear cress) - 7 TMS - Cell membrane / Multi-pass membrane protein
PMIDs: 11130714, 14593172, 10412905, 21107422, 20963606
Pfam: PF03083

2.A.123.1.4  Stromal cell protein (SCP) homologue, HsSWEET1 or RAG1AP1. Transports glucose and galactose bidirectionally. Present in the ER, Golgi and plasma membrane (Chen et al., 2010).
Example: SLC50A1 of Homo sapiens [Animals]
Substrates: UDP-sugar
Protein: SLC50A1 (Q9BRV3) - Sugar transporter SWEET1 - Homo sapiens (Human) - 7 TMS - Golgi apparatus membrane / Multi-pass membrane protein
PMIDs: 10931946, 14702039, 16710414, 15489334, 21107422
Pfam: PF03083

2.A.123.1.5  Ruptured pollen Grain-1, Sweet8 or Nodulin MtN3 family protein (essential for pollen viability). (Guan et al., 2008; Chen et al. 2010).
Example: RPGI of Arabidoposis thaliana (Q8LFH5) [Plants]
Substrates: UDP-sugar
Protein: SWEET8 (Q8LFH5) - Bidirectional sugar transporter SWEET8 - Arabidopsis thaliana (Mouse-ear cress) - 7 TMS - Cell membrane / Multi-pass membrane protein
PMIDs: 18434608, 9679202, 11910074, 14593172, 16299181, 21107422
Pfam: PF03083

2.A.123.1.6  Host disease susceptible protein, Xa13 or Os8N3, for bacterial blight (Yang et al., 2006; Chu et al., 2006). Bidirectional sugar transporter, Sweet 11 (Chen et al., 2010)
Example: Oryza sativa (Q6YZF3) [Plants]
Substrates: UDP-sugar
Protein: SWEET11 (Q6YZF3) - Bidirectional sugar transporter SWEET11 - Oryza sativa subsp. japonica (Rice) - 7 TMS - Cell membrane / Multi-pass membrane protein
PMIDs: 16100779, 18089549, 15685292, 12869764, 16648463, 16798873, 19318375, 21107422, 20345643, 20852017
Pfam: PF03083

2.A.123.1.7  Nec1; predominantly expressed in nectaries; involved in sugar metabolism and nectar secretion (Ge et al., 2000)
Example: Nec1 of Petunia hybrida (Q9FPN0) [Plants]
Substrates: UDP-sugar
Protein: NEC1 (Q9FPN0) - Bidirectional sugar transporter NEC1 - Petunia hybrida (Petunia) - 7 TMS - Cell membrane / Multi-pass membrane protein
PMIDs: 11135107, 11405624
Pfam: PF03083

2.A.123.1.8  Rga (Recombination-activating gene 1) (Hamada et al., 2005)
Example: Rga of Mus musculus (Q9CXK4) [Animals]
Substrates: UDP-sugar
Protein: Slc50a1 (Q9CXK4) - Sugar transporter SWEET1 - Mus musculus (Mouse) - 7 TMS - Golgi apparatus membrane / Multi-pass membrane protein
PMIDs: 8630032, 16141072, 15489334, 21107422
Pfam: PF03083

2.A.123.1.9  Sweet1: bidirectional low affinity glucose uniporter, Km = ~9 mM (Does not transport mannose, fructose or galactose) (Chen et al. 2010). The structure is know, and three regions, each containing several well conserved essential residues, comprise the substrate-binding pocket, the extrafacial gate, and the intrafacial gate (Xuan et al. 2013; Tao et al. 2015). The orthologous SWEET1 in Camellia sinensis (tea) transports glucose, glucose analogues, and other hexoses (Wang et al. 2018).
Example: Sweet1 of Arabidopsis thalinana (Q8L9J7) [Plants]
Substrates: maltose, glucose
Protein: SWEET1 (Q8L9J7) - Bidirectional sugar transporter SWEET1 - Arabidopsis thaliana (Mouse-ear cress) - 7 TMS - Cell membrane / Multi-pass membrane protein
PMIDs: 11130712, 14593172, 21107422
Pfam: PF03083

2.A.123.1.10  Golgi/E.R. Sweet1 glucose/galactose facilitator (Km ≥ 50mM) (Chen et al. 2010)
Example: Sweet1 of Caenorhabditis elegans (O45102) [Animals]
Substrates: glucose, galactose
Protein: swt-1 (O45102) - Sugar transporter SWEET1 - Caenorhabditis elegans - 7 TMS - Golgi apparatus membrane / Multi-pass membrane protein
PMIDs: 9851916, 21107422
Pfam: PF03083

2.A.123.1.11  The sea squirt sugar transporter, Rga or Sweet1; required for normal development (Hamada et al., 2007; Chen et al., 2010).
Example: Rga of Ciona intestinalis (F6U696) [Animals]
Substrates: UDP-sugar
Protein: LOC100185787 (F6U696) - Uncharacterized protein - Ciona intestinalis (Transparent sea squirt) - 7 TMS
PMIDs: 12481130
Pfam: PF03083

2.A.123.1.12  Sugar transporter SWEET1 (Protein saliva)Animals
Example: Slv of Drosophila melanogaster
Substrates: UDP-sugar
Protein: slv (Q7JVE7) - Sugar transporter SWEET1 - Drosophila melanogaster (Fruit fly) - 7 TMS - Golgi apparatus membrane / Multi-pass membrane protein
PMIDs: 9739134, 10731132, 12537572, 12537569
Pfam: PF03083

2.A.123.1.13  Bidirectional sugar (sucrose) transporter SWEET11 (AtSWEET11). Oligomerization, probably to the dimeric form, has been demonstrated (Xuan et al. 2013). Important for phloem loading.
Example: SWEET11 of Arabidopsis thaliana [Plants]
Substrates: sucrose
Protein: SWEET11 (Q9SMM5) - Bidirectional sugar transporter SWEET11 - Arabidopsis thaliana (Mouse-ear cress) - 7 TMS - Cell membrane / Multi-pass membrane protein
PMIDs: 11130713, 14593172, 19376835, 21107422
Pfam: PF03083

2.A.123.1.14  Sugar transporter SWEET1Amoebaslc50a1 of Dictyostelium discoideum
Substrates: UDP-sugar
Protein: slc50a1 (Q54JW5) - Sugar transporter SWEET1 - Dictyostelium discoideum (Social amoeba) - 7 TMS - Golgi apparatus membrane / Multi-pass membrane protein
PMIDs: 15875012
Pfam: PF03083

2.A.123.1.15  SWEET homologue of 375 aas and 7 TMSs in a 3 + 4 arrangement.
Example: SWEET homologue of Phaeodactylum tricornutum [Stramenopiles (Marine diatom)]
Substrates: UDP-sugar
Protein: PHATRDRAFT_31731 (B7FP68) - Predicted protein - Phaeodactylum tricornutum (strain CCAP 1055/1) - 7 TMS

2.A.123.1.16  Uncharacterized protein of 262 aas and 7 TMSs
Example: UP of Galdieria sulphuraria (Red alga) [Rhodophyta (Algae)]
Protein: Gasu_63060 (M2X865) - Uncharacterized protein - Galdieria sulphuraria (Red alga) - 7 TMS

2.A.123.1.17  MtN3-like protein of 686 aas and 7-8 TMSs, 1 N-terminal and 7 between residues 380 and 590.
Example: MtN3-like protein of Plasmodium falciparum [Alveolata]
Substrates: UDP-sugar
Protein: PF3D7_0216600 (O96245) - MtN3-like protein - Plasmodium falciparum (isolate 3D7) - 6 TMS

2.A.123.1.18  SWEET2b sugar transporter. Sequesters sugars in root vacuoles. The 3-d structure is known. The subunit consists of two asymetic triple helix bundles (TMSs 1-3 and 5-7) connected by TMS4. SWEET2b is in an apparent inward (cytosolic) open state forming homomeric trimers. TMS4 tightly interacts with the first triple-helix bundle within a protomer and mediates key contacts among protomers (Tao et al. 2015).
Example: SWEET2b of Oryza sativa
Substrates: UDP-sugar
Protein: SWEET2B (Q5N8J1) - Bidirectional sugar transporter SWEET2b - Oryza sativa subsp. japonica (Rice) - 7 TMS - Cell membrane / Multi-pass membrane protein
Structures: 5CTG, 5CTH

2.A.123.1.19  Sweet1 (SLC50A1). 99.6% identical to the goat (Capra hircus) mammary gland epithelial homologue which has been characterized (Zhu et al. 2015).
Example: Sweet1 of Ovis aries (sheep)
Substrates: UDP-sugar
Protein: W5P0N7 - Sugar transporter SWEET - Ovis aries (Sheep) - 7 TMS

2.A.123.1.20  Uncharacterized protein of 197 aas and 7 TMSs
Example: UP of Acidimicrobium sp. BACL27
Protein: KRO47255.1 - hypothetical protein ABR56_05940 - Acidimicrobium sp. BACL27 MAG-120823-bin4 - 7 TMS

2.A.123.1.21  Uncharacterized duplicated protein of 709 aas and 15 TMSs in a 7 + 7 + 1 arrangement. The protein contains two 7 TMS Sweet domains followed by an Atrophin-1 domain. There is no close homologue in the NCBI database, suggesting that it could be a result of a sequencing artifact.
Example: UP of Ananas comosus
Protein: XP_020105579 - XP_020105579.1 uncharacterized protein LOC109722106 - Ananas comosus - 14 TMS

2.A.123.1.22  Uncharacterized protein of 1089 aas and 28 TMSs in a 7 + 7 + 7 + 7 arrangement.
Example: UP of Phytophthora ramorum (Sudden oak death agent)
Protein: H3GD93 - Uncharacterized protein - Phytophthora ramorum (Sudden oak death agent) - 25 TMS

2.A.123.1.23  Vacuolar hexose (fructose) transporter of 230 aas and 7 TMSs, Sweet16 (Eom et al. 2015). It plays an important role in cold tolerance (Wang et al. 2018).
Example: Sweet16 of Arabidopsis thaliana (Mouse-ear cress)
Substrates: fructose
Protein: SWEET16 (Q9LUR4) - Bidirectional sugar transporter SWEET16 - Arabidopsis thaliana (Mouse-ear cress) - 7 TMS - Vacuole membrane / Multi-pass membrane protein

2.A.123.1.24  Sweet9 of 258 aas and 7 TMSs. Important for nectar secretion (Eom et al. 2015).
Example: Sweet9 of Arabidopsis thaliana (Mouse-ear cress)
Protein: SWEET9 (Q9ZV02) - Bidirectional sugar transporter SWEET9 - Arabidopsis thaliana (Mouse-ear cress) - 7 TMS - Cell membrane / Multi-pass membrane protein

2.A.123.1.25  Sweet family member of 89 aas and 3 TMSs. Associated with a trehalose phosphatase, possibly suggesting al role in trehalose transport.
Example: Semi-sweet of Methanobacterium lacus
Protein: F0T9U2 - MtN3 and saliva related transmembrane protein - Methanobacterium lacus (strain AL-21) - 3 TMS

2.A.123.1.26  Sweet13 (Sweet12) of 294 aas and 7 TMSs. Both Sweet13 and 14 transport the plant hormone, gibberellin (GA). A double mutant has a defect in anther dehiscence. This mutant also exhibits altered long distant transport of exogenously applied GA and altered responses to GA during germination and seedling stages (Kanno et al. 2016). In dragon fruit (pitaya; H. undatus) Sweets function in phloem loading, seed filling, nectar secretion, and fruit sweetness development (Jiang et al. 2023). Novel transport-enhancing mutations have been isolated (Narayanan et al. 2024).
Example: SWEET13 of Arabidopsis thaliana (Mouse-ear cress)
Substrates: gibberellin A3, glucose
Protein: SWEET13 (Q9FGQ2) - Bidirectional sugar transporter SWEET13 - Arabidopsis thaliana (Mouse-ear cress) - 7 TMS - Cell membrane / Multi-pass membrane protein
Structures: 5XPD

2.A.123.1.27  SWEET transporter 1 of 262 aas and 7 TMSs. Plays a role in the D. officinale symbiotic germination process (Zhang et al. 2016). This organism provides a traditional chinese medicine. There are 25 SWEET genes in this organism (Hao et al. 2023). Most have 7 TMSs and contain two conserved MtN3/saliva domains. They were divided into four clades, and are found in various tissues. Sixteen were significantly regulated under cold, drought, and MeJA treatment (Hao et al. 2023).
Example: Sweet transporter of Dendrobium officinale
Substrates: hexose
Protein: ANC68268.1 - SWEET transporter 1 - Dendrobium officinale - 7 TMS

2.A.123.1.28  Bidirectional sugar transporter, SWEET2a, of 2243 aas and 7 TMSs. It mediates both low-affinity uptake and efflux of sugars across the plasma membrane and plays a role in early seed development in Litchi chinensis (Xie et al. 2019).
Example: SWEET2a of Oryza sativa subsp. japonica (Rice)
Substrates: monosaccharide, glucose
Protein: SWEET2A (Q5JJY5) - Bidirectional sugar transporter SWEET2a - Oryza sativa subsp. japonica (Rice) - 7 TMS - Cell membrane / Multi-pass membrane protein

2.A.123.1.29  Bidirectional sugar transporter SWEET3b of 2252 aas and 7 TMSs. It mediates both low-affinity uptake and efflux of sugars across the plasma membrane and plays a role in early seed development in Litchi chinensis (Xie et al. 2019).
Example: SWEET3b of Oryza sativa subsp. japonica (Rice)
Substrates: monosaccharide, glucose
Protein: SWEET3B (Q5NAZ9) - Bidirectional sugar transporter SWEET3b - Oryza sativa subsp. japonica (Rice) - 7 TMS - Cell membrane / Multi-pass membrane protein

2.A.123.1.30  Bidirectional sugar transporter SWEET7, of 258 aas and 7 TMSs. It mediates both low-affinity uptake and efflux of sugar across the plasma membrane. AtSWEET7 transports glucose and xylose simultaneously with no inhibition (Kuanyshev et al. 2021).
Example: SWEET7 of Arabidopsis thaliana (Mouse-ear cress)
Substrates: xylose, glucose
Protein: SWEET7 (Q8LBF7) - Bidirectional sugar transporter SWEET7 - Arabidopsis thaliana (Mouse-ear cress) - 7 TMS - Cell membrane / Multi-pass membrane protein

2.A.123.1.31  SWEET17 of 241 aas and 7 TMSs of A. thaliana. The SlDOF9-SlSWEET17 module is a switch for controlling sugar distribution between nematode-induced galls and roots in tomato (Wang et al. 2025).
Example: Sweet17 of Arabidopsis thaliana
Substrates: glucose, fructose
Protein: SWEET17 (Q84WN3) - Bidirectional sugar transporter SWEET17 - Arabidopsis thaliana (Mouse-ear cress) - 7 TMS - Vacuole membrane / Multi-pass membrane protein

2.A.123.1.32  
Substrates: D-glucopyranose
Protein: XP_069148721.1

2.A.123.2.1  The 7 TMS (242aa) bacterial MtN3 homologue
Example: MtN3 homologue of Mycoplasma arthritidis (B3PMT4) [Bacteria]
Substrates: UDP-sugar
Protein: B3PMT4 - Conserved hypothetical membrane protein - Mycoplasma arthritidis (strain 158L3-1) - 7 TMS
PMIDs: 18573899

2.A.123.2.2  3 TMS MtN3 homologue (85aas)
Example: MtN3 of MtN3 of Prochlorococcus marinus (A2BS89) [Bacteria]
Substrates: UDP-sugar
Protein: A2BS89 - Uncharacterized conserved protein - Prochlorococcus marinus (strain AS9601) - 3 TMS
PMIDs: 18159947

2.A.123.2.3  Half sized (3 TMS) bacterial MtN3 protein homologue (85aas)
Example: MtN3 homologue of Fusobacterium mortiferum (C3WG44) [Bacteria]
Substrates: UDP-sugar
Protein: C3WG44 - Putative uncharacterized protein - Fusobacterium mortiferum ATCC 9817 - 3 TMS
Pfam: PF03083

2.A.123.2.4  3 TMS bacterial MtN3 homologue (96aas)
Example: MtN3 homologue of Leptospira interrogans (Q8F4F7) [Bacteria]
Substrates: UDP-sugar
Protein: Q8F4F7 - Putative uncharacterized protein - Leptospira interrogans - 3 TMS
PMIDs: 12712204
Pfam: PF03083

2.A.123.2.5  3 TMS Sweet homologue, MJ_0110 (93aas)
Example: MJ_0110 of Methanocaldococcus jannashii (Q57574) [Archaea]
Substrates: UDP-sugar
Protein: MJ0110 (Q57574) - Uncharacterized protein MJ0110 - Methanocaldococcus jannaschii (strain ATCC 43067 / DSM 2661 / JAL-1 / JCM 10045 / NBRC 100440) (Methanococcus jannaschii) - 3 TMS - Cell membrane / Multi-pass membrane protein
PMIDs: 8688087

2.A.123.2.6  SemiSWEET half glucose transporter of 93 aas and 3 TMSs with an N-terminal amphipathic α-helix. The protein occurs as a tight homodimer with the translocation channel between the two monomers. The 3-d structure is known at 2.4 Å resolution revealing the outward open conformation (Xu et al. 2014). The occluded state of the Vibrio sp. N418 SemiSWEET (9.A.58.3.1) has been solved at 1.7 Å resolution (Xu et al. 2014). The presence of these two states argues in favor of a carrier (rocker switch) mechanism rather than a channel-type mechanism (Xu et al. 2014).
Example: SemiSWEET of Leptospira biflexa [Spirochaetes]
Substrates: glucose
Protein: B0SHL1 - Uncharacterized protein - Leptospira biflexa serovar Patoc (strain Patoc 1 / Ames) - 3 TMS
Structures: 4qnc

2.A.123.2.7  SemiSWEET homologue of 89 aas and 3 TMSs
Example: SemiSWEET of Rickettsia bellii [Proteobacteria]
Substrates: UDP-sugar
Protein: Q1RK22 - Uncharacterized protein - Rickettsia bellii (strain RML369-C) - 3 TMS

2.A.123.2.8  SWEET homologue of 141 aas and 4 putative TMSs.
Example: SWEET homologue of Anabaena variabilis
Substrates: UDP-sugar
Protein: Q3MFM5 - Uncharacterized protein - Anabaena variabilis (strain ATCC 29413 / PCC 7937) - 4 TMS

2.A.123.2.9  SWEET homologue of 231 aas and 7 TMSs
Example: SWEET homologue of Mycoplasma hyopneumoniae
Substrates: UDP-sugar
Protein: E4QTE3 - Uncharacterized protein - Mycoplasma hyopneumoniae (strain 168) - 7 TMS

2.A.123.2.10  SWEET homologue of 125 aas and 3 TMSs; resembles 2.A.123.2.3 with all 3 TMSs overlapping.
Example: SWEET homologue of Phytophthora sojae (Soybean stem and root rot agent) (Phytophthora megasperma f. sp. glycines)
Substrates: UDP-sugar
Protein: G5AIC0 - Putative uncharacterized protein - Phytophthora sojae (strain P6497) (Soybean stem and root rot agent) - 3 TMS

2.A.123.2.11  SWEET homologue of 125 aas and 3 TMSs. Closely related to 2.A.123.2.10.
Example: SWEET homologue of Phytophthora parasitica
Substrates: UDP-sugar
Protein: W2Q9B8 - Uncharacterized protein - Phytophthora parasitica (strain INRA-310) - 3 TMS

2.A.123.2.12  SWEET homologue of 84 aas and 3 TMSs
Example: SWEET homologue of Methanocella conradii
Substrates: UDP-sugar
Protein: MTC_RS10935 (H8I9W6) - Uncharacterized protein - Methanocella conradii (strain DSM 24694 / JCM 17849 / CGMCC 1.5162 / HZ254) - 3 TMS

2.A.123.2.13  Uncharacterized protein of 728 aas and 5 putative TMSs with 4 N-terminal TMSs, where the first 3 are homologous to semisweets of 3 TMSs. The long sequence with one large centrally located peak of hydrophobicity includes several recognized protein domains following the SWEET domain in the following order: Cache-3 - Cache-1 - dimerization interface domain - HAMP domain - followed by two PAS domains. Another protein (UniProt acc #I3IJJ5 of 762 aas), has residues 3 - 635 aas) showing 83% sequence identity with residues 96 - 728 in 2.A.123.2.13.
Example: UP of Candidatus Jettenia caeni
Substrates: UDP-sugar
Protein: I3IJ02 - Uncharacterized protein - Candidatus Jettenia caeni - 5 TMS

2.A.123.2.14  SemiSWEET of 86 aas and 3 TMSs specific for sucrose. The basic unit of SWEETs may be a 3-TMS unit, and it has been suggested that a functional transporter contains at least four such domains, although this suggestion has not been substantiated (Xuan et al. 2013).
Example: SemiSWEET of Bradyrhizobium diazoefficiens
Substrates: sucrose
Protein: bsr6460 (Q89G85) - Sugar transporter SemiSWEET - Bradyrhizobium diazoefficiens (strain JCM 10833 / BCRC 13528 / IAM 13628 / NBRC 14792 / USDA 110) - 3 TMS - Cell membrane / Multi-pass membrane protein

2.A.123.2.15  Putative uncharacterized protein of 99 aas and 3 TMSs
Example: Hypothetical protein UW38 of Candidatus Saccharibacteria bacterium
Protein: AKM80696 - AKM80696.1 hypothetical protein UW38_C0001G0857 - Candidatus Saccharibacteria bacterium GW2011_GWC2_44_17 - 3 TMS

2.A.123.2.16  Facilitated glucose/sucrose/sugar/monoolein transporter of 89 aas and 3 TMSs. The homodimer mediates transmembrane sugar transport down a concentration gradient. Transport is probably effected by rocking-type movements, where a cargo-binding cavity opens first on one and then on the other side of the membrane (Lee et al. 2015).
Example: Semisweet sugar transporter of E. coli
Substrates: 1-oleoylglycerol, disaccharide, sucrose, monosaccharide, glucose
Protein: G925_04926 (P0DMV3) - Sugar transporter SemiSWEET - Escherichia coli (strain UMEA 3162-1) - 3 TMS - Cell membrane / Multi-pass membrane protein
Structures: 4X5M, 4X5N

2.A.123.3.1  SemiSWEET half putative sugar transporter of 97 aas and 3 TMSs with an N-terminal amphipathic α-helix. The protein occurs as a tight homodimer with the translocation channel between the two monomers. The 3-d structure is known at 1.7 Å resolution revealing the occluded conformation (Xu et al. 2014). The outward open state of the Leptospira biflexa SemiSWEET (2.a.123.2.6) has been solved at 2.4 Å resolution (Xu et al. 2014). The presence of these two states argues in favor of a carrier (rocker switch) mechanism rather than a channel-type mechanism (Xu et al. 2014).
Example: SemiSWEET of Vibrio sp. N418 [Proteobacteria]
Substrates: UDP-sugar
Protein: VIBRN418_06191 (F9RBV9) - Sugar transporter SemiSWEET - Vibrio sp. (strain N418) - 3 TMS
Structures: 4QND

2.A.123.3.2  Uncharacterized protein of 107 aas.
Example: UP of Rhodobacteraceae bacterium KLH11 [Proteobacteria]
Protein: B9NRZ5 - Putative uncharacterized protein - Rhodobacteraceae bacterium KLH11 - 3 TMS

2.A.123.3.3  Uncharacterized conserved protein of 273 aas and 7 TMSs containing PQ loop repeats.
Example: UP of Geodermatophilus obscurus
Protein: SHN80733.1 - Uncharacterized conserved protein, contains PQ loop repeat - Geodermatophilus obscurus - 7 TMS

2.A.123.3.4  Uncharacterized protein of 97 aas and 3 TMSs.
Example: UP of Photobacterium leiognathi
Protein: V5H5N4 - Putative membrane protein - Photobacterium leiognathi lrivu.4.1 - 3 TMS

2.A.123.4.1  Membrane protein of 209 aas and 7 TMSs with a putative N-terminal lipid A disaccharide synthase domain. This protein is a member of the "Lipid A Biosynthesis, N-terminal (LAB_N) domain in Pfam/CDD, related to the SWEET family.
Example: Membrane protein of Gramella forsetii [Bacteroidetes]
Substrates: UDP-sugar
Protein: A0M0P7 - Membrane protein containing the N-terminal domain of lipid-A-disaccharide synthase - Gramella forsetii (strain KT0803) - 7 TMS

2.A.123.4.2  Uncharacterized protein of 115 aas and 3 TMSs.
Example: UP of Frateuria aurantia (Acetobacter aurantius) [Proteobacteria]
Protein: H8L0W6 - Putative membrane protein - Frateuria aurantia (strain ATCC 33424 / DSM 6220 / NBRC 3245 / NCIMB 13370) - 3 TMS

2.A.123.4.3  Uncharacterized protein (putative lipid A synthesis protein domain) of 115 aas and 3 TMSs.
Example: UP of Stenotrophomonas maltophilia (Pseudomonas maltophilia) (Xanthomonas maltophilia) [Proteobacteria]
Protein: G0JXK9 - Lipid A biosynthesis domain protein - Stenotrophomonas maltophilia JV3 - 3 TMS

2.A.123.5.1  Uncharacterized protein of 208 aas and 2 N-terminal TMSs.
Example: UP of Balneolaceae bacterium (soda lake metagenome)
Protein: TVR12555.1 - hypothetical protein EA391_15150 - Balneolaceae bacterium - 2 TMS

2.A.123.5.2  Uncharacterized protein of 207 aas and 2 or 3 N-terminal TMSs
Example: UP of Serinicoccus sediminis
Protein: WP_130011376.1 - hypothetical protein - Serinicoccus sediminis - 1 TMS

2.A.123.5.3  Uncharacterized protein of 204 aas and 3 N-terminal TMSs followed by a large hydrophilic domain, characteristic of this subfamily (TC# 2.A.123.5).
Example: UP of Janibacter terrae (hydrocarbon metagenome)
Protein: HBO53820.1 - TPA: hypothetical protein DD664_01150 - Janibacter terrae - 1 TMS

2.A.123.5.4  Uncharacterized protein of 210 aas and 3 N-terminal TMSs.
Example: UP of Chitinophagaceae bacterium (ecological metagenome)
Protein: HCF64528.1 - TPA: hypothetical protein DEU93_10555 - Chitinophagaceae bacterium - 2 TMS

2.A.123.5.5  Uncharacterized protein of 207 aas and 3 or more TMSs
Example: UP of Methanohalobium evestigatum
Protein: WP_013195072.1 - hypothetical protein - Methanohalobium evestigatum - 2 TMS